Reaction: 2,4-Dihydroxy-6-hydroxymethyl-7,8-dihydropteridine + NH4(+) = 6-hydroxymethyl-7,8-dihydropterin + H2O
Not balanced or not checked.
Compounds:
- 2,4-Dihydroxy-6-hydroxymethyl-7,8-dihydropteridine (MNXM1099653; sabiorkM:30042)
- NH4(+) (MNXM729302; chebi:28938), H4N, charge 1, SMILES [H][N+]([H])([H])[H]
- 6-hydroxymethyl-7,8-dihydropterin (MNXM728662; chebi:44841), C7H9N5O2, charge 0, SMILES NC1=NC2=C(N=C(CO)CN2)C(=O)N1
- H2O (WATER; mnx:WATER), H2O, charge 0, SMILES [H]O[H]

The same reaction in each source database:
- SABIO-RK: H2O + 2-Amino-4-hydroxy-6-hydroxymethyl-7,8-dihydropteridine = NH3 + 2,4-Dihydroxy-6-hydroxymethyl-7,8-dihydropteridine

Names: pterin deaminase
EC numbers: 3.5.4.11 (pterin deaminase)
Source identifiers: SABIO-RK 14229
MetaNetX MNXR172125
